One subsystem of Salb-GEM, a genome-scale metabolic model of Streptomyces albus J1074: 1 reaction and 2 genes.
The model file names no subsystems; reactions are grouped by the subsystem or pathway that their identifiers have in BiGG, VMH, KEGG or MetaCyc, so a group may be only a fragment of its pathway.

1. thiosulfate sulfurtransferase;thiosulfate-sulfurtransferase;thiosulfite-cleaving enzyme, EC 2.8.1.1
   Hydrogen cyanide + Thiosulfate => 2 H+ + Sulfite + Thiocyanate  (cytoplasm)
   Genes: XNR_1018 or XNR_3328
   Note: Included by getModelFromHomology

Genes: XNR_1018, XNR_3328

Subsystem: Sulfite metabolism